O-antigen ligase
EC 2.4.99.26
Class: Transferases > Glycosyltransferases > Transferring other glycosyl groups
Systematic name: lipid-linked O-antigen:lipid A-core oligosaccharide O-antigen transferase (configuration-inverting)
Also called: waaL (gene name); surface polymer:lipid A-core ligase; rfaL (gene name)

Reaction:
- a lipid-linked O antigen + a lipid A-core oligosaccharide = a lipopolysaccharide + a polyisoprenyl diphosphate

Substrates:
- lipid-linked O antigen; lipid A-core oligosaccharide

Products:
- lipopolysaccharide; polyisoprenyl diphosphate

Comment:
- This Gram-negative bacterial enzyme attaches the polymerized O antigen molecule to the outer core region of the lipid A-core oligosaccharide, finalizing the biosynthesis of the lipopolysaccharide. Prior to the reaction the two substrates are attached to the periplasmic-facing side of the inner membrane, and the enzyme transfers the O-antigen from its polyprenyl diphosphate membrane anchor (usually ditrans,octacis-undecaprenyl diphosphate) to a terminal sugar of the lipid A-core oligosaccharide. Despite the popular name "ligase", the enzyme is not a real ligase, as the reaction does not involve the hydrolysis of a phosphate bond in a triphosphate. The enzyme is embedded in the inner membrane and often has 12 trans-membrane segments. It is a metal-independent inverting glycosyltransferase, and in some cases it can attach surface polymers other than O-antigens to the lipid A-core oligosaccharide.

Orthologs:
- O-antigen ligase (waaL, rfaL, K02847): E. coli waaL

History:
- EC 2.4.99.26 created 2023

References:
- MacLachlan PR et al. Cloning, characterization, and DNA sequence of the rfaLK region for lipopolysaccharide synthesis in Salmonella typhimurium LT2. J Bacteriol 173:7151-63 (1991) PMID:1657881
- Whitfield C et al. Modulation of the surface architecture of gram-negative bacteria by the action of surface polymer:lipid A-core ligase and by determinants of polymer chain length. Mol Microbiol 23:629-38 (1997) PMID:9157235
- Ruan X et al. The WaaL O-antigen lipopolysaccharide ligase has features in common with metal ion-independent inverting glycosyltransferases. Glycobiology 22:288-99 (2012) PMID:21983211
- Ruan X et al. Escherichia coli and Pseudomonas aeruginosa lipopolysaccharide O-antigen ligases share similar membrane topology and biochemical properties. Mol Microbiol 110:95-113 (2018) PMID:30047569
